# RNA polymerase I transcription factor complex
Organism: Saccharomyces cerevisiae S288C
Source: CYC2008 curated catalogue

Subunits:
RRN11
RRN6
RRN7

Method: Affinity Capture-Western
References: PMID 8702872